# Inositol phosphate metabolism
Organism: Homo sapiens
Source: KEGG-PC, pathway

Members (25):
- A7E2E0, ALDH6A1, B3KQV3, CDIPT, IMPA2, INPP1, INPP4B, INPP5B, INPP5J, IPMK, IPPK, ISYNA1, ITPK1, ITPKB, MINPP1, MIOX, PI4KB, PIK3C2G, PIK3C3, PIKFYVE, PIP5K1B, PLCE1, PTEN, SYNJ2, TPI1